Diuron
Danio rerio, Comparative Toxicogenomics Database, MeSH D004237

Interactions in context:
- Diuron inhibits the reaction [[6-fluorotestosterone co-treated with Norgestrel] binds to and results in increased activity of AR protein] (PMID 33049310)
- [Caffeine co-treated with carbendazim co-treated with 2-hydroxyatrazine co-treated with Diuron co-treated with Malathion co-treated with Estradiol Congeners co-treated with bisphenol A co-treated with fipronil co-treated with Triclosan] results in decreased expression of CAT mRNA (PMID 29960196)
- [Caffeine co-treated with imidacloprid co-treated with 2-hydroxyatrazine co-treated with hexazinone co-treated with tebuthiuron co-treated with Atrazine co-treated with Diuron co-treated with Estriol co-treated with bisphenol A] results in increased expression of CAT mRNA (PMID 29960196)
- [Caffeine co-treated with imidacloprid co-treated with 2-hydroxyatrazine co-treated with tebuthiuron co-treated with Diuron co-treated with bisphenol A] results in decreased expression of CAT mRNA (PMID 29960196)
- [Caffeine co-treated with carbendazim co-treated with 2-hydroxyatrazine co-treated with Diuron co-treated with Malathion co-treated with Estradiol Congeners co-treated with bisphenol A co-treated with fipronil co-treated with Triclosan] results in increased expression of CYP19A1B mRNA (PMID 29960196)
- [Caffeine co-treated with imidacloprid co-treated with 2-hydroxyatrazine co-treated with hexazinone co-treated with tebuthiuron co-treated with Atrazine co-treated with Diuron co-treated with Estriol co-treated with bisphenol A] results in increased expression of CYP19A1B mRNA (PMID 29960196)
- [Caffeine co-treated with imidacloprid co-treated with 2-hydroxyatrazine co-treated with tebuthiuron co-treated with Diuron co-treated with bisphenol A] results in increased expression of CYP19A1B mRNA (PMID 29960196)
- [Caffeine co-treated with carbendazim co-treated with 2-hydroxyatrazine co-treated with Diuron co-treated with Malathion co-treated with Estradiol Congeners co-treated with bisphenol A co-treated with fipronil co-treated with Triclosan] results in increased expression of CYP1A mRNA (PMID 29960196)
- [Caffeine co-treated with imidacloprid co-treated with 2-hydroxyatrazine co-treated with hexazinone co-treated with tebuthiuron co-treated with Atrazine co-treated with Diuron co-treated with Estriol co-treated with bisphenol A] results in increased expression of CYP1A mRNA (PMID 29960196)
- [Caffeine co-treated with imidacloprid co-treated with 2-hydroxyatrazine co-treated with tebuthiuron co-treated with Diuron co-treated with bisphenol A] results in increased expression of CYP1A mRNA (PMID 29960196)
- Diuron binds to and results in increased activity of ESR1 protein (PMID 33049310)
- Diuron binds to and results in increased activity of ESR2A protein (PMID 33049310)
- Diuron binds to and results in increased activity of ESR2B protein (PMID 33049310)
